MNXR116255: D-ribose dehydrogenase (NADP+)

Reaction: 2 H(+) + D-ribonate + NADPH = NADP(+) + aldehydo-D-ribose + H2O
Mass and charge balanced.
Compounds:
- H(+) (MNXM1; mnx:PROTON), H, charge 1, SMILES [H+]
- D-ribonate (MNXM4556; chebi:17773), C5H9O6, charge -1, SMILES O=C([O-])[C@H](O)[C@H](O)[C@H](O)CO
- NADPH (MNXM738702; chebi:57783), C21H26N7O17P3, charge -4, SMILES NC(=O)C1=CN([C@@H]2O[C@H](COP(=O)([O-])OP(=O)([O-])OC[C@H]3O[C@@H](N4C=NC5=C4N=CN=C5N)[C@H](OP(=O)([O-])[O-])[C@@H]3O)[C@@H](O)[C@H]2O)C=CC1
- NADP(+) (MNXM5; chebi:58349), C21H25N7O17P3, charge -3, SMILES NC(=O)C1=CC=C[N+]([C@@H]2O[C@H](COP(=O)([O-])OP(=O)([O-])OC[C@H]3O[C@@H](N4C=NC5=C4N=CN=C5N)[C@H](OP(=O)([O-])[O-])[C@@H]3O)[C@@H](O)[C@H]2O)=C1
- aldehydo-D-ribose (MNXM732918; chebi:47014), C5H10O5, charge 0, SMILES O=C[C@H](O)[C@H](O)[C@H](O)CO
- H2O (WATER; mnx:WATER), H2O, charge 0, SMILES [H]O[H]
EC numbers: 1.1.1.115 (ribose 1-dehydrogenase (NADP(+)))

The same reaction in each source database:
- MetaCyc RIBOSE-1-DEHYDROGENASE-NADP+-RXN: aldehydo-D-ribose + H2O + NADP+ = NADPH + D-ribonate + 2 H+
- ModelSEED rxn20784 (D-ribose dehydrogenase (NADP+); D-ribose:NADP+ 1-oxidoreductase; NADP-pentose-dehydrogenase; RIBOSE-1-DEHYDROGENASE-NADP+-RXN.c; ribose 1-dehydrogenase (NADP); ribose 1-dehydrogenase (NADP+)): H2O + NADP + RIBOSE = NADPH + 2 H+ + D-Ribonate
